ModelSEED biochemistry: EC 3.1.13

17 reactions.

rxn26075 | RXN0-4223.c | RNA-Holder <=> Nucleoside-Monophosphates | EC 3.1.13.-; MetaCyc RXN0-4223; not balanced as written (MI:C:-5/H:-7/O:-10/P:-2/R:-2|CI:1)
rxn45059 | unnamed reaction | H2O + RNA-Holder <=> Nucleoside-Monophosphates | EC 3.1.13.-; MetaCyc RXN0-4223; not balanced as written (MI:C:-5/H:-9/O:-11/P:-2/R:-2|CI:1)
rxn17795 | Exoribonuclease II | RNASE-II-DEGRADATION-SUBSTRATE-MRNA <=> Nucleoside-Monophosphates | EC 3.1.13.1; MetaCyc 3.1.13.1-RXN; also called Ribonuclease II; not balanced as written (CPDFORMERROR)
rxn26074 | exoribonuclease II | CPD0-2351 <=> CPD0-2354 + Ribonucleoside-Monophosphates | EC 3.1.13.1; MetaCyc RXN0-4222; also called 5'-exoribonuclease (misleading); BN ribonuclease; Escherichia coli exo-RNase II; RNase II; not balanced as written (CPDFORMERROR)
rxn26401 | RXN0-6479.c | CPD0-2351 <=> CPD0-2352 + Nucleoside-Monophosphates | EC 3.1.13.1; MetaCyc RXN0-6479; not balanced as written (CPDFORMERROR)
rxn26421 | RXN0-6524.c | RNASE-II-POLY-A-SUBSTRATE-MRNA <=> AMP + RNASE-II-SUBSTRATE-WITH-NO-POLY-A-TAIL | EC 3.1.13.1; MetaCyc RXN0-6524; not balanced as written (CPDFORMERROR)
rxn26422 | RXN0-6525.c | MUTATED-TRNA <=> Nucleoside-Monophosphates | EC 3.1.13.1; MetaCyc RXN0-6525; not balanced as written (CPDFORMERROR)
rxn27550 | Exoribonuclease II | RNASE-II-DEGRADATION-SUBSTRATE-MRNA <=> NUC-5-PHOSPHATE | EC 3.1.13.1; also called Ribonuclease II; not balanced as written (CPDFORMERROR)
rxn40757 | unnamed reaction | H2O + CPD0-2351 <=> CPD0-2352 + Nucleoside-Monophosphates | EC 3.1.13.1; MetaCyc RXN0-6479; not balanced as written (CPDFORMERROR)
rxn17796 | exoribonuclease H | H2O + RNA-DNA-hybrids <=> DNA-Holder + RNA-Fragments | EC 3.1.13.2; MetaCyc 3.1.13.2-RXN; also called retroviral reverse transcriptase RNaseH; not balanced as written (CPDFORMERROR)
rxn41400 | unnamed reaction | H2O <=> Nucleoside-Triphosphates | EC 3.1.13.2; MetaCyc 3.1.13.2-RXN; not balanced as written (MI:C:5/H:6/O:11/P:3/R:2|CI:-3)
rxn17797 | oligonucleotidase | H2O + Oligonucleotides <=> Nucleoside-Monophosphates | EC 3.1.13.3; MetaCyc 3.1.13.3-RXN; also called oligoribonuclease; not balanced as written (MI:C:-25/H:-37/O:-27/P:-5/R:-8|CI:4)
rxn17798 | poly(A)-specific ribonuclease | mRNAs-With-PolyA-Tails <=> AMP | EC 3.1.13.4; MetaCyc 3.1.13.4-RXN; also called 2',3'-exoribonuclease; 3'-exoribonuclease; not balanced as written (CPDFORMERROR)
rxn41521 | unnamed reaction | H2O + mRNAs-With-PolyA-Tails <=> AMP + mRNAs | EC 3.1.13.4; MetaCyc 3.1.13.4-RXN; not balanced as written (CPDFORMERROR)
rxn17799 | ribonuclease D | tRNA-precursors <=> Nucleoside-Monophosphates + tRNA-Holder | EC 3.1.13.5; MetaCyc 3.1.13.5-RXN; also called RNase D; not balanced as written (MI:C:10/H:14/O:9/P:1/R:3|CI:-2)
rxn26406 | RXN0-6483.c | CPD0-2352 <=> CPD0-2354 + Ribonucleoside-Monophosphates | EC 3.1.13.5; MetaCyc RXN0-6483; not balanced as written (CPDFORMERROR)
rxn26407 | RXN0-6484.c | CPD0-2353 <=> Nucleoside-Monophosphates + tRNAs | EC 3.1.13.5; MetaCyc RXN0-6484; not balanced as written (CPDFORMERROR)